Pathway figure: Chemical synthesis UDP-N-acetylmuramyl pentapeptide (Park nucleotide)
Paper: Synthesis of Substrates and Biochemical Probes for Study of the Peptidoglycan Biosynthetic Pathway. Radha S. Narayan, et al. European J Org Chem. ;2007(9):1399-1414. PMC2597805, Scheme 3
